Caption: Overview of metabolism and transport in S. solfataricus. Pathways for energy production and carbohydrate catabolism are shown, and extracellular enzymes that hydrolyze polymers (proteases, glycosyl hydrolases) are not shown. Arrows denote the following reactions: chemical conversion (black), energy consuming (red), energy yielding (green), redox (blue), respiratory electron transfer (solid black), proton export (black, open), and import (green, open). Conversions that were anticipated but for which no gene was detected are shown as broken arrows. Eleven operons encoding ABC transport systems are present, and those with established substrate specificity are depicted (xyl, xylose; fruc, fructose; glu, glucose; gal, galactose; man, mannose. DP, degree of polymerization) (). At least 15 secondary transporters (permeases) are present (symport and antiport). Carbohydrates that are imported and/or support growth of S. solfataricus are in blue. All but one of the genes encoding enzymes of the nonphosphorylated Entner–Doudoroff (ED) pathway was identified (KDG, 2-keto-3-deoxygluconate; GAP, glyceraldehyde-3P; DHAP, dihydroxyacetone-P; PEP, phosphoenolpyruvate). Only two genes involved in the pentose phosphate pathway (PPP) were identified (see text). All citric acid cycle enzymes are encoded. Several components of the aerobic respiratory network are identified that are involved in (i) reduction of the caldariella-quinone (Qcal) pool: a putative ferredoxin dehydrogenase (see text), succinate dehydrogenase, and (ii) oxidation of the Qcal pool: SoxABCD and SoxM terminal oxidases; an ATP synthase converts the proton gradient into ATP; alternative electron donors (in blue) are hydrogen (H2) and sulfide (S2−), reducing the Qcal pool via hydrogenase and sulfide reductase, respectively. Elemental sulfur and thiosulphate are completely converted to sulfate (APS, adenylylsulfate); some flagellar components are present (see text). Both Sec/signal recognition particle-type and Tat-type protein translocation systems are present.
Paper: The complete genome of the crenarchaeon Sulfolobus solfataricus P2. Qunxin She, et al. Proc Natl Acad Sci U S A. 2001 Jul 3;98(14):7835-7840. PMC35428, Figure 1
Pathway figure: Overview of metabolism and transport in S
